Pathway figure: Genetic ablation of phagocytic NADPH oxidase in mice limits TNFAlpha-induced inflammation in the lungs but not other tissues
Paper: Genetic ablation of phagocytic NADPH oxidase in mice limits TNFα-induced inflammation in the lungs but not other tissues. Wei-Jian Zhang, et al. Free Radic Biol Med. ;50(11):1517-1525. PMC3090478, S1

Caption: In the NOX-ROS independent pathway (left), TNFα binds to the TNF receptor 1 (TNF-R1) located on the plasma membrane of target cells, thus activating IκB kinase (IKK). Activated IKK phosphorylates IκB, leading to its ubiquitylation and subsequent degradation. This releases NFκB and allows its translocation to the nucleus, where it binds to DNA promoter regions and induces inflammatory gene transcription. TNFα binding to TNF-R1 may also induce phosphorylation of p47phox and activation of Rac1, which activates NADPH oxidase, thus increasing intracellular production of ROS and enhancing NFκB activation. The results presented in this paper do not support the notion that NOX-ROS play a significant role in TNFα-induced NFκB activation in non-lung tissues in vivo (arrow marked “?”). In the NOX-ROS dependent pathway (right), TNFα binds to TNF-R1 located on the plasma membrane of PMNs, which in turn activates NOX2 and produces extracellular ROS. The ROS from PMNs, in particular hydrogen peroxide, diffuse into target cells and serve as signaling molecules for NFκB activation, thereby enhancing acute inflammation in the lungs of TNFα-exposed mice.
